Glutamate metabolism in an organism that the file does not name
Subsystem of Published model iPP668, a genome-scale metabolic model of an organism that the file does not name. It holds 9 reactions.
The model file names no subsystems; reactions are grouped by the subsystem or pathway that their identifiers have in BiGG, VMH, KEGG or MetaCyc, so a group may be only a fragment of its pathway.

- atp + glu-L + trnaglu → amp + glutrna + ppi in the mitochondria. Glutamyl tRNA synthetase  mitochondrial (EC 6.1.1, 6.1.1.17, 6.1.1.24), no gene assigned.
- gthox + h + nadph → 2 gthrd + nadp in the mitochondria. Glutathione oxidoreductase (EC 1.8.1.7), no gene assigned.
- acgam1p + h + utp ⇌ ppi + udpacgam in the cytoplasm. UDP N acetylglucosamine diphosphorylase (EC 2.7.7.23), no gene assigned.
- udpacgam → chitin + h + udp in the cytoplasm. Chitin synthase, no gene assigned.
- chitin + h2o → ac + chitos + h in the cytoplasm. Chitin deacetylase, no gene assigned.
- atp + glu-L + nh4 → adp + gln-L + h + pi in the cytoplasm. Glutamine synthetase (EC 6.3.1.2), no gene assigned.
- akg + gln-L + h + nadh → 2 glu-L + nad in the cytoplasm. Glutamate synthase  NADH2 (EC 1.4.1.14), no gene assigned.
- glu-L + h → 4abut + co2 in the cytoplasm. Glutamate Decarboxylase (EC 4.1.1.15), no gene assigned.
- glu-L + h2o + nad → akg + h + nadh + nh4 in the cytoplasm. Glutamate dehydrogenase  NAD (EC 1.4.1.2, 1.4.1.3, 1.4.1.4), no gene assigned.